Ligand: histatin 1
Type: peptide

Targets:
1. kinase insert domain receptor [KDR] (agonist; human; PMID 35551916)
2. σ2 [TMEM97] (agonist; pKi 6.6; human; PMID 34233061)